Konduru2020 - Genome-scale metabolic reconstruction and in silico analysis of rice leaf blight pathogen, Xanthomonas oryzae (BioModels MODEL1912100001): Sorbitol Biosynthesis
Organism: Xanthomonas oryzae
1 reaction and 1 gene.

- Beta-D-Glucose + D-Fructose => D-Glucono-1,5-lactone + D-Sorbitol in the cytosol or cell or cytosol. GFOR (EC 1.1.99.28), encoded by XOO3722.